MNXR192577: Phosphoribosylaminoimidazole-Succinocarboxamide Synthase

Reaction: (2S)-2-[5-amino-1-(5-phospho-beta-D-ribosyl)imidazole-4-carboxamido]succinate + 3 H(+) + ADP + phosphate = aspartic acid + ATP + 5-amino-1-(5-phospho-D-ribosyl)imidazole-4-carboxylate
Mass and charge balanced.
Compounds:
- (2S)-2-[5-amino-1-(5-phospho-beta-D-ribosyl)imidazole-4-carboxamido]succinate (MNXM1104647; chebi:58443), C13H15N4O12P, charge -4, SMILES NC1=C(C(=O)N[C@@H](CC(=O)[O-])C(=O)[O-])N=CN1[C@@H]1O[C@H](COP(=O)([O-])[O-])[C@@H](O)[C@H]1O
- H(+) (MNXM1; mnx:PROTON), H, charge 1, SMILES [H+]
- ADP (MNXM40333; chebi:456216), C10H12N5O10P2, charge -3, SMILES NC1=NC=NC2=C1N=CN2[C@@H]1O[C@H](COP(=O)([O-])OP(=O)([O-])[O-])[C@@H](O)[C@H]1O
- phosphate (MNXM9; chebi:43474), HO4P, charge -2, SMILES [H]OP(=O)([O-])[O-]
- aspartic acid (MNXM1364495; chebi:22660), C4H7NO4, charge 0, SMILES NC(CC(=O)O)C(=O)O
- ATP (MNXM3; chebi:30616), C10H12N5O13P3, charge -4, SMILES NC1=NC=NC2=C1N=CN2[C@@H]1O[C@H](COP(=O)([O-])OP(=O)([O-])OP(=O)([O-])[O-])[C@@H](O)[C@H]1O
- 5-amino-1-(5-phospho-D-ribosyl)imidazole-4-carboxylate (MNXM737371; chebi:77657), C9H12N3O9P, charge -2, SMILES NC1=C(C(=O)[O-])[NH+]=CN1[C@@H]1O[C@H](COP(=O)([O-])[O-])[C@@H](O)[C@H]1O
EC numbers: 6.3.2.6 (phosphoribosylaminoimidazolesuccinocarboxamide synthase)

The same reaction in each source database:
- ModelSEED rxn34058 (Phosphoribosylaminoimidazole-Succinocarboxamide Synthase; JM_Cre_492): ATP + 5'-Phosphoribosyl-4-carboxy-5-aminoimidazole + Aspartate = ADP + Phosphate + 2 H+ + SAICAR
